MNXR199691: reaction in the MetaNetX namespace

Reaction: L-aspartate + NAD(P) = iminosuccinate + NAD(P)H
Not balanced or not checked.
Compounds:
- L-aspartate (MNXM1364497; chebi:29991), C4H6NO4, charge -1, SMILES [NH3+][C@@H](CC(=O)[O-])C(=O)[O-]
- NAD(P) (MNXM137; metacycM:NAD-P-OR-NOP), C21H25N7O14P2*, charge -1, SMILES [*]O[C@@H]1[C@H](O)[C@@H](COP(=O)([O-])OP(=O)([O-])OC[C@H]2O[C@@H]([N+]3=CC=CC(C(N)=O)=C3)[C@H](O)[C@@H]2O)O[C@H]1N1C=NC2=C(N)N=CN=C21
- iminosuccinate (MNXM1370456; chebi:77875), C4H4NO4, charge -1, SMILES [NH2+]=C(CC(=O)[O-])C(=O)[O-]
- NAD(P)H (MNXM162231; metacycM:NADH-P-OR-NOP), C21H26N7O14P2*, charge -2, SMILES [*]O[C@@H]1[C@H](O)[C@@H](COP(=O)([O-])OP(=O)([O-])OC[C@H]2O[C@@H](N3C=CCC(C(N)=O)=C3)[C@H](O)[C@@H]2O)O[C@H]1N1C=NC2=C1N=CN=C2N

The same reaction in each source database:
- MetaCyc RXN-22981: L-aspartate + NAD(P)+ => 2-iminosuccinate + NAD(P)H + 2 H+
